Organism: Syntrophotalea carbinolica (strain DSM 2380 / NBRC 103641 / GraBd1) (Pelobacter carbinolicus)

Sub-pathway: alpha-ribazole from 5,6-dimethylbenzimidazole
Step 1 of 2: Nicotinate-nucleotide--dimethylbenzimidazole phosphoribosyltransferase, gene cobT (Pcar_0486), UniProt Q3A798, EC 2.4.2.21
  5,6-dimethylbenzimidazole + nicotinate beta-D-ribonucleotide = alpha-ribazole 5'-phosphate + nicotinate + H(+) [RHEA:11196]
  Function: Catalyzes the synthesis of alpha-ribazole-5'-phosphate from nicotinate mononucleotide (NAMN) and 5,6-dimethylbenzimidazole (DMB).
  Evidence for the pathway: by sequence model

Pathway: alpha-ribazole biosynthesis (nucleoside biosynthesis) in Syntrophotalea carbinolica (strain DSM 2380 / NBRC 103641 / GraBd1) (Pelobacter carbinolicus).
